Slc1a1 (MGI:MGI:105083)
Organism: Mus musculus
Type: Gene Ontology causal activity model

Annotated activities:
- Slc1a1 has L-glutamate transmembrane transporter activity [direct assay: PMID 15009636]
- Slc1a1 has glutamate:sodium symporter activity [direct assay: PMID 12119102]
- Slc1a1 has identical protein binding; input Slc1a1 [physical interaction: PMID 15009636]
- Slc1a1 acts causally upstream of or within L-glutamate transmembrane transport [direct assay: PMID 15009636]
Other statements:
- Slc1a1 (located in membrane) [direct assay: PMID 29350434]
- Slc1a1 (located in plasma membrane) [direct assay: PMID 15009636]